Pathway figure: Transcriptome Analysis during Human Trophectoderm Specification Suggests New Roles of Metabolic and Epigenetic Genes
Paper: Transcriptome Analysis during Human Trophectoderm Specification Suggests New Roles of Metabolic and Epigenetic Genes. Said Assou, et al. PLoS One. 2012;7(6):e39306. PMC3382239, Figure 5

Caption: (A) The interaction network was generated with the Ingenuity software and shows that many genes from the NANOG pathway are up-regulated (red) in day 3 embryos. (B) Top-ranked functional networks in which are involved transcription factors (GATA2 and GATA3), or genes that regulate steroidogenesis (including HSD1B3), DNA repair (TDG and BRCA1) or epigenetic modifications (including DNMT3L) and that are up-regulated in TE samples. The color intensity indicates their degree of up-regulation. Uncolored genes were identified as not differentially expressed by our analysis, but were, nevertheless, integrated into the computationally generated networks on the basis of the evidence stored in the IPA knowledge memory indicating a relevance to this network. In each network, nodes indicate genes, a plain line indicates direct interaction, a dashed line indicates indirect interaction; a line without arrowhead indicates binding only; a line with an arrowhead indicates “acts on”.
